L-Alanine + Glyoxylic acid = Pyruvic acid + Glycine ( Alanine,Aspartic acid and Asparagine metabolism )
Source: INOH, through Pathway Commons. Organism: Homo sapiens.
Pathway Commons derived these pairs by rule from the database's reactions. Any PMIDs belong to those reactions, and may not test the pair. Where INOH names a whole class, such as kinases, every member is listed, tested or not.

Network:
Each of Pyruvic acid, glycine is consumed under control of AGXT, AGXT2.
glyoxylic acid is consumed under control of AGXT2; AGXT [PMID 1703535, 2363689, 3416563, 12899834, 15802217].
L-alanine is consumed under control of AGXT2 [PMID 9038835, 9783918, 15240345]; AGXT [PMID 1703535, 9038835, 9783918].
Each of Pyruvic acid, glycine is used to produce L-alanine, glyoxylic acid.
glyoxylic acid is used to produce Pyruvic acid, glycine.
L-alanine is used to produce Pyruvic acid; glycine [PMID 1703535, 9038835, 9783918, 15240345].
AGXT controls production of Pyruvic acid, glyoxylic acid; glycine [PMID 1703535, 9038835, 9783918]; L-alanine [PMID 9783918, 10960483].
AGXT2 controls production of L-alanine, Pyruvic acid, glyoxylic acid; glycine [PMID 9038835, 9783918, 15240345].
Pyruvic acid reacts with glycine.
glyoxylic acid reacts with L-alanine.

Genes (2): AGXT, AGXT2
Small molecules (4): L-alanine; Pyruvic acid; glycine; glyoxylic acid